Schematic diagram demonstrating putative responses arising from the phenylpropanoid pathway towards plant disease resistance
Phenylpropanoid Pathway Engineering: An Emerging Approach towards Plant Defense. Vivek Yadav, et al. Pathogens. 2020 Apr;9(4):312. PMC7238016, F4
